Host Non-Coding RNA Regulates Influenza A Virus Replication
Host Non-Coding RNA Regulates Influenza A Virus Replication. Yuejiao Liao, et al. Viruses. 2022 Jan;14(1):51. PMC8779696, F1

Host noncoding RNA involved in regulating influenza A virus response signal pathway. The natural immune response is the body’s first line of defense against viral infection and involves the activation of multiple antiviral signal pathways as well as the activation and expression of antiviral factors. During this process, host noncoding RNAs are induced or inhibited by influenza virus infection, which mediates the activation of target genes, affects the expression of antiviral natural immune molecules, and indirectly regulates the replication and proliferation of influenza virus. The target gene sites in the natural immune response signaling pathway involved in the regulation of noncoding RNA are concentrated in the RLR signaling pathway, TLR-like receptor signaling pathway, JAK-STAT signal pathway, and NF-κB signaling pathway. (Dotted arrow is indirect effect; solid line is direct effect).

Text mining of the figure suggests these Homo sapiens genes: MAVS, IRF3, TBK1, IRF7, MIR650, MIR302A, IRF9, JAK1, JAK2, STAT2, ADAR, PML
